Target: RPGR
Organism: Homo sapiens
Identifier: Q92834
Protein name: X-linked retinitis pigmentosa GTPase regulator

Regulation collected from pathway and interaction resources:
- RPGRIP1 (X-linked retinitis pigmentosa GTPase regulator-interacting protein 1) inhibits RPGR [HINT, HPRD, IntAct, Lit-BM-17, SIGNOR, SPIKE; PMID 10958648, 24981858, 25910212, 10958647, 11104772, 25416956, 31515488, 26638075, 27173435, 20631154, 16189514]
- AR (Androgen receptor) regulates transcription of RPGR [HTRIdb; PMID 20610535]
- Binding partners, no direction known: NPHP4 [HINT, IntAct; PMID 20664800, 33961781]; PDE6D [HINT, HPRD, IntAct, Lit-BM-17, SPIKE; PMID 23559067, 30257685, 33961781, 9990021, 27173435, 16189514]

Intercellular roles and location: intracellular, transmembrane